pyrimidine-5'-nucleotide nucleosidase
EC 3.2.2.10
Class: Hydrolases > Glycosylases > Hydrolysing N-glycosyl compounds
Systematic name: pyrimidine-5'-nucleotide phosphoribo(deoxyribo)hydrolase
Also called: pyrimidine nucleotide N-ribosidase; Pyr5N

[Reaction]
- a pyrimidine 5'-nucleotide + H2O = D-ribose 5-phosphate + a pyrimidine base

[Reactions in KEGG]
- dTMP + H2O <=> Thymine + 2-Deoxy-D-ribose 1-phosphate (R12956)
- CMP + H2O <=> Cytosine + D-Ribose 5-phosphate (R00510)
- Pyrimidine 5'-nucleotide + H2O <=> Pyrimidine + D-Ribose 5-phosphate + H+ (R02171)
- UMP + H2O <=> Uracil + D-Ribose 5-phosphate (R12955)

[Substrates]
- pyrimidine 5'-nucleotide; H2O

[Products]
- D-ribose 5-phosphate; pyrimidine base

[Pathways]
- Pyrimidine metabolism (map00240)
- Metabolic pathways (map01100)

[Comment]
- Also acts on dUMP, dTMP and dCMP.

[Orthologs]
- pyrimidine/purine-5'-nucleotide nucleosidase (ppnN, K06966): E. coli ppnN

[History]
- EC 3.2.2.10 created 1972

[References]
- Imada A. Degradation of pyrimidine nucleotides by enzyme systems of Streptomyces. II. Pyrimidine 5'-nucleotide phosphoribo(deoxyribo) hydrolase of Streptomyces virginiae. J Gen Appl Microbiol 13:267-278 (1967)
- Imada A et al. Degradation of pyrimidine nucleotides by enzyme systems of Streptomyces. I. Ribose-5-phosphate formation from pyrimidine nucleotides. J Gen Appl Microbiol 13:255-265 (1967)
